Organism: Syntrophobacter fumaroxidans (strain DSM 10017 / MPOB)

Sub-pathway: pyridoxine 5'-phosphate from D-erythrose 4-phosphate
Step 3 of 5: Phosphoserine aminotransferase, gene serC (Sfum_2083), UniProt A0LK14, EC 2.6.1.52
  O-phospho-L-serine + 2-oxoglutarate = 3-phosphooxypyruvate + L-glutamate [RHEA:14329]
  4-(phosphooxy)-L-threonine + 2-oxoglutarate = (R)-3-hydroxy-2-oxo-4-phosphooxybutanoate + L-glutamate [RHEA:16573]
  Cofactors: pyridoxal 5'-phosphate
  Location: Cytoplasm
  Function: Catalyzes the reversible conversion of 3-phosphohydroxypyruvate to phosphoserine and of 3-hydroxy-2-oxo-4-phosphonooxybutanoate to phosphohydroxythreonine.
  Evidence for the pathway: by sequence model
Step 4 of 5: 4-hydroxythreonine-4-phosphate dehydrogenase, gene pdxA (Sfum_1601), UniProt A0LIN6, EC 1.1.1.262
  4-(phosphooxy)-L-threonine + NAD(+) = 3-amino-2-oxopropyl phosphate + CO2 + NADH [RHEA:32275]
  Cofactors: Zn(2+), Mg(2+), Co(2+)
  Location: Cytoplasm
  Function: Catalyzes the NAD(P)-dependent oxidation of 4-(phosphooxy)-L-threonine (HTP) into 2-amino-3-oxo-4-(phosphooxy)butyric acid which spontaneously decarboxylates to form 3-amino-2-oxopropyl phosphate (AHAP).
  Evidence for the pathway: by sequence model
Step 5 of 5: Pyridoxine 5'-phosphate synthase, gene pdxJ (Sfum_2166), UniProt A0LK96, EC 2.6.99.2
  3-amino-2-oxopropyl phosphate + 1-deoxy-D-xylulose 5-phosphate = pyridoxine 5'-phosphate + phosphate + 2 H2O + H(+) [RHEA:15265]
  Location: Cytoplasm
  Function: Catalyzes the complicated ring closure reaction between the two acyclic compounds 1-deoxy-D-xylulose-5-phosphate (DXP) and 3-amino-2-oxopropyl phosphate (1-amino-acetone-3-phosphate or AAP) to form pyridoxine 5'-phosphate (PNP) and inorganic phosphate.
  Evidence for the pathway: by sequence model

Pathway: pyridoxine 5'-phosphate biosynthesis (cofactor biosynthesis) in Syntrophobacter fumaroxidans (strain DSM 10017 / MPOB).
